MNXR113816: RXN-9492.c

Reaction: (2S)-versicolorone + H(+) + O2 + NADPH = NADP(+) + (3S)-versiconol acetate + H2O
Mass and charge balanced.
Compounds:
- (2S)-versicolorone (MNXM13256; chebi:73281), C20H17O8, charge -1, SMILES CC(=O)CC[C@H](CO)C1=C([O-])C=C2C(=O)C3=C(C(=O)C2=C1O)C(O)=CC(O)=C3
- H(+) (MNXM1; mnx:PROTON), H, charge 1, SMILES [H+]
- O2 (MNXM735438; chebi:15379), O2, charge 0, SMILES O=O
- NADPH (MNXM738702; chebi:57783), C21H26N7O17P3, charge -4, SMILES NC(=O)C1=CN([C@@H]2O[C@H](COP(=O)([O-])OP(=O)([O-])OC[C@H]3O[C@@H](N4C=NC5=C4N=CN=C5N)[C@H](OP(=O)([O-])[O-])[C@@H]3O)[C@@H](O)[C@H]2O)C=CC1
- NADP(+) (MNXM5; chebi:58349), C21H25N7O17P3, charge -3, SMILES NC(=O)C1=CC=C[N+]([C@@H]2O[C@H](COP(=O)([O-])OP(=O)([O-])OC[C@H]3O[C@@H](N4C=NC5=C4N=CN=C5N)[C@H](OP(=O)([O-])[O-])[C@@H]3O)[C@@H](O)[C@H]2O)=C1
- (3S)-versiconol acetate (MNXM9230; chebi:72673), C20H17O9, charge -1, SMILES CC(=O)OCC[C@H](CO)C1=C([O-])C=C2C(=O)C3=C(C(=O)C2=C1O)C(O)=CC(O)=C3
- H2O (WATER; mnx:WATER), H2O, charge 0, SMILES [H]O[H]

The same reaction in each source database:
- KEGG R10478: Versicolorone + NADPH + H+ + Oxygen <=> Versiconol acetate + NADP+ + H2O
- MetaCyc RXN-9492: H+ + versicolorone + NADPH + dioxygen => versiconol acetate + NADP+ + H2O
- Rhea 35707: (2S)-versicolorone + NADPH + O2 + H(+) = (3S)-versiconol acetate + NADP(+) + H2O
- ModelSEED rxn25619 (RXN-9492.c): NADPH + O2 + H+ + versicolorone = H2O + NADP + 9,10-Anthracenedione, 2-(3-(acetyloxy)-1-(hydroxymethyl)propyl)-1,3,6,8-tetrahydroxy-, (-)-
- ModelSEED rxn40269: NADPH + O2 + H+ + Versicolorone = H2O + NADP + Versiconol acetate
